MNXR178882: TRANS-RXNAVI-26524.ce.brachyexp.CPD-8249_CPD-8249

Reaction: PMF [side 1] + (2R,3R,4S,5S,6R)-6-[[(2S,3R,4S,5R,6R)-3,4,5-Trihydroxy-6-[[(2S,3R,4S,5R,6R)-3,4,5-trihydroxy-6-(hydroxymethyl)oxan-2-yl]oxymethyl]oxan-2-yl]oxymethyl]oxane-2,3,4,5-tetrol [side 1] = PMF [side 2] + (2R,3R,4S,5S,6R)-6-[[(2S,3R,4S,5R,6R)-3,4,5-Trihydroxy-6-[[(2S,3R,4S,5R,6R)-3,4,5-trihydroxy-6-(hydroxymethyl)oxan-2-yl]oxymethyl]oxan-2-yl]oxymethyl]oxane-2,3,4,5-tetrol [side 2]
Mass and charge balanced. Transport between compartments.
Compounds:
- PMF (MNXM01; mnx:PMF), H, charge 1, SMILES [H+]
- (2R,3R,4S,5S,6R)-6-[[(2S,3R,4S,5R,6R)-3,4,5-Trihydroxy-6-[[(2S,3R,4S,5R,6R)-3,4,5-trihydroxy-6-(hydroxymethyl)oxan-2-yl]oxymethyl]oxan-2-yl]oxymethyl]oxane-2,3,4,5-tetrol (MNXM41030; chebi:155215), C18H32O16, charge 0, SMILES OC[C@H]1O[C@H](OC[C@H]2O[C@H](OC[C@H]3O[C@@H](O)[C@H](O)[C@@H](O)[C@@H]3O)[C@H](O)[C@@H](O)[C@H]2O)[C@H](O)[C@@H](O)[C@H]1O

The same reaction in each source database:
- ModelSEED rxn29596 (TRANS-RXNAVI-26524.ce.brachyexp.CPD-8249_CPD-8249): H+ [outside] + Manninotriose [outside] = H+ [inside] + Manninotriose [inside]
